22-dihydrochondrillasterol (cpd32096) in ModelSEED biochemistry

formula C29H50O, charge 0, mass 414.713; SMILES CC[C@@H](CC[C@@H](C)[C@H]1CC[C@H]2C3=CC[C@H]4C[C@@H](O)CC[C@]4(C)[C@H]3CC[C@]12C)C(C)C; InChIKey YSKVBPGQYRAUQO-XCFYOIDPSA-N

Synonyms: 24beta-ethylcholest-7-en-3beta-ol; chondrillast-7-enol; dihydrochondrillasterol; poriferst-7-enol

MetaCyc CPD-14901

Formed in:
- NADPH + H+ + porifersta-7,25(27)-dienol => NADP + 22-dihydrochondrillasterol (rxn45397)
Consumed in:
- O2 + 2 H+ + 2 FERROCYTOCHROME-B5 + 22-dihydrochondrillasterol <=> 2 H2O + 2 FERRICYTOCHROME-B5 + 24S-ethylcholesta-5,7-dien-3beta-ol (rxn48301)